cyanide detoxification I

Source: MetaCyc pathway diagram

Identifier: ASPSYNII-PWY

Processes:
1. hydrogen cyanide + cys <=> H+ + hydrogen sulfide + 3-cyano-L-alanine
   catalysed by: β-cyano-L-alanine synthase (needs or is activated by PLP [mitochondrion]) (inhibited by hydroxylamine [mitochondrion], sodium tetrahydridoborate [mitochondrion]); β-cyanoalanine synthase; β-cyano-L-alanine synthase [mitochondrion]; β-cyano-L-alanine synthase (needs or is activated by PLP) (inhibited by carboxymethoxylamine, EDTA, benzoate, met, O-acetyl-L-serine, 3-cyano-L-alanine, sodium tetrahydridoborate)
2. 3-cyano-L-alanine + 2 H2O + H+ => ammonium + asp
   catalysed by: At5g22300 (inhibited by N-ethylmaleimide); β-cyano-L-alanine nitrilase [multifunctional]
3. H2O + 3-cyano-L-alanine + H+ => asn
   catalysed by: β-cyano-L-alanine nitrilase [multifunctional]; At5g22300 (inhibited by N-ethylmaleimide)
